Estradiol enanthate (USAN)
KEGG drug D04064

[Properties]
- Formula: C25H36O3
- Exact mass: 384.2664
- Mol weight: 384.55

[Efficacy]
- Menstruation disorder agent, Estrogen receptor agonist

[Targets]
- NR3A (ESR)

[Pathways of the targets]
- Estrogen signaling pathway (hsa04915)

[Metabolism]
- Enzyme: CYP3A4

[Class]
- Hormonal agent
- DG01986  Estrogen
- DG01584  Estrogen receptor agonist
- Metabolizing enzyme substrate
- DG01633  CYP3A/CYP3A4 substrate
- DG02913  CYP3A4 substrate

[Classification]
- Anatomical Therapeutic Chemical (ATC) classification > G GENITO URINARY SYSTEM AND SEX HORMONES > G03 SEX HORMONES AND MODULATORS OF THE GENITAL SYSTEM > G03C ESTROGENS > G03CA Natural and semisynthetic estrogens, plain > G03CA03 Estradiol
- Drug groups > Hormonal agent > DG01986  Estrogen > DG00462  Estradiol
- Drug groups > Hormonal agent > DG01584  Estrogen receptor agonist > DG00462  Estradiol
- Drug groups > Metabolizing enzyme substrate > DG01633  CYP3A/CYP3A4 substrate > DG02913  CYP3A4 substrate > DG00462  Estradiol
- Target-based classification of drugs > Nuclear receptors > Estrogen like receptors > Estrogen receptor > NR3A (ESR)
- Drug metabolizing enzymes and transporters [br08309.html] > Drug metabolizing enzymes

[Comment]
- Estrogen
- ATC code: G03CA03
- Chemical structure group: DG00462
- Product (DG00462): D00105<JP/US> D01413<JP/US> D04061<US> D04063<US> D07918<US>

[Cross-references]
- CAS: 4956-37-0
- PubChem: 47206021
- LigandBox: D04064
- NIKKAJI: J13.812F
